Organism: Homo sapiens

Receptors in cell-cell communication lists:
1. GPR55 (G protein-coupled receptor 55): listed by NicheNet v2

Ligand: CLUL1
Protein name: Clusterin-like protein 1